Duxbl3 (MGI:MGI:3710520)
Organism: Mus musculus
Type: Gene Ontology causal activity model

Annotated activities:
- MGI:3710520 has no recorded biological process [GO_REF:0000015]
- MGI:3710520 has no recorded molecular function [GO_REF:0000015]
Other statements:
- MGI:3710520 (located in nucleus) [PMID 20063414]